SynGO synapse annotation of Stx4a
GO-CAM causal activity model. Organism: Mus musculus.
Rationale: Fig.4: "Rab17 co-localizes with Syntaxin-4 in the dendritic shaft, tip, and spine" Note: Rab17 is in this paper shown to transport Stx4 from the cell soma to the dendrites thereby influencing KAR membrane levels.. Experimental description: - "At 8 DIV, mouse hippocampal neurons were co-transfected w..." -"cDNAs encoding the mouse Syntaxin-1a, Syntaxin-4, or"

Annotated activities:
1. activity of Stx4a [PMID 24895134]
   occurs in: postsynapse (part of glutamatergic synapse (part of hippocampal formation)) [PMID 24895134]

Gene products: Stx4a